EEF2K (eukaryotic elongation factor 2 kinase)
Homo sapiens, PhosphoSitePlus regulatory sites

Protein type: EC 2.7.11.20; KINASE; Kinase, protein; Protein kinase, Ser/Thr (non-receptor); Protein kinase, atypical; Translation
UniProt: O00418

Modified sites with a known effect (13):
- Y69 phosphorylation: NLTKSERySSSGSPA | function: enzymatic activity, inhibited | process: carcinogenesis, induced; cell growth, induced; translation, induced | PMID 35513296
- S70 phosphorylation: LTKSERYsSSGSPAN | function: enzymatic activity, inhibited | process: carcinogenesis, induced; cell growth, induced; translation, induced | PMID 35513296
- S72 phosphorylation: KSERYSSsGSPANSF | function: enzymatic activity, inhibited | process: carcinogenesis, induced; cell growth, induced; translation, induced | PMID 35513296
- S74 phosphorylation: ERYSSSGsPANSFHF | function: enzymatic activity, inhibited | process: carcinogenesis, induced; cell growth, induced; translation, induced | PMID 35513296
- S78 phosphorylation: SSGSPANsFHFKEAW | function: molecular association, regulation; enzymatic activity, inhibited; enzymatic activity, induced | process: cell growth, induced; autophagy, inhibited | protein binding: Calmodulin (disrupted) | PMID 15024086; 21112387; 22216903; 23182879
- T348 phosphorylation: KLLQSAKtILRGTEE | function: protein degradation; protein conformation; phosphorylation; enzymatic activity, induced | PMID 22216903; 24732796; 25012662; 25670349; 27956550; 29800565; 33890716
- S359 phosphorylation: GTEEKCGsPQVRTLS | function: enzymatic activity, inhibited | PMID 11500363; 18337751
- S366 phosphorylation: SPQVRTLsGSRPPLL | function: enzymatic activity, inhibited; phosphorylation; enzymatic activity, induced | process: autophagy, inhibited; translation, induced | PMID 22216903; 23182879; 35841486; 37584653
- S398 phosphorylation: DSLPSSPsSATPHSQ | process: autophagy, induced; apoptosis, inhibited | PMID 23182879
- S441 phosphorylation: ESENSGDsGYPSEKR | function: protein degradation; molecular association, regulation; ubiquitination | process: translation, induced | protein binding: BTRC (induced); BRD8 (induced) | PMID 22669845; 25670349
- S445 phosphorylation: SGDSGYPsEKRGELD | function: protein degradation; molecular association, regulation; ubiquitination | process: carcinogenesis, inhibited; cell growth, inhibited; translation, induced; translation, inhibited | protein binding: BTRC (induced); BRD8 (induced) | PMID 22669845; 25670349; 35513296
- S500 phosphorylation: RLHLPRAsAVALEVQ | function: molecular association, regulation; protein conformation; enzymatic activity, induced | protein binding: Calmodulin (induced) | PMID 27956550
- K603 ubiquitylation: KGFDYLLkAAEAGDR | function: ubiquitination | PMID 25670349
